Il5: innate immunity interactions
Curated in InnateDB. Organism: Mus musculus.

Hmgb1 physically associates with the Il5 promoter (complex assembly; Il5 DNA). electrophoretic mobility supershift assay, lymphocyte, T-lymphocyte, PMID 10582349